VPS37B: pathway-derived functional interactions
Reactome functional interaction network. Organism: Homo sapiens.

VPS37B acts on [activation, catalysis, same complex, shared input] RPS27A, UBA52, UBB, UBC.
VPS37B acts on [activation] ARL13B, CETN1, CFTR, HBB, HDAC6, HSPA8, IFT88, PARK7, PCNT, PLIN2, PLIN3, PPIA, RNASE1.
VPS37B is functionally linked, without direction, to [same complex, same reaction, shared input] CHMP2A, CHMP2B, CHMP3, CHMP4A, CHMP4B, CHMP4C, CHMP6, CHMP7, VPS4A.
VPS37B is functionally linked, without direction, to [same complex, same reaction] CHMP1A.
VPS37B is functionally linked, without direction, to [same complex, shared input] CHMP5, NEDD4L, PDCD6IP, SNF8, VPS25, VPS36, VPS4B, VTA1.
VPS37B is functionally linked, without direction, to [same complex] MVB12A, MVB12B, TSG101, UBAP1, VPS28.
VPS37B is functionally linked, without direction, to [shared input] HGS, STAM, STAM2.